C16orf74 (calcimembrin)
Homo sapiens, PhosphoSitePlus regulatory sites

UniProt: Q96GX8

Modified sites with a known effect (1):
- T44 phosphorylation: DIIITPPtPTGMMLP | domain DUF4597 | function: molecular association, regulation | process: cell motility, induced | protein binding: PPP3CA (induced) | note: PDAC cell invasion | PMID 28881575
